Pathway figure: Signaling pathways and intervention therapies in sepsis
Paper: Signaling pathways and intervention therapies in sepsis. Yun-yu Zhang, et al. Signal Transduct Target Ther. 2021;6:407. PMC8613465, F3
Text mining of the figure suggests these Homo sapiens genes: TFPI, KLF2, TF, EPOR, APC
Text mining of the figure suggests these Mus musculus genes: Tfpi, tm, Par1, Klf2, T2, te, Epor, Apc, Ang2, ti, Ve

Caption: Endothelial barrier and coagulation cascades. Lined by membrane-binding proteoglycans and glycosaminoglycan side chains, dearrangement of endothelial glycocalyx result in loss of anti-thrombogenicity and exposure of adhesion molecules, which allow leukocyte adhesion, platelet recruitment, and thrombus formation. Increased vascular permeability trigger leukocyte extravasation, plasma protein leakage, and tissue edema. Under immunogenic stimuli, procoagulant tissue factors were substantially expressed in the form of microvesicles by macrophages and neutrophils, which triggered extrinsic coagulation cascade and cleavage of prothrombin. Neutrophils and platelets work reciprocally to regulate innate immune response and bacterial clearance via NETosis and platelet-mediated responses. During sepsis, NET-derived histones HMGB1 and cfDNA abundantly found serve as procoagulants that accelerate thrombus formation, while activated platelets and RBC recruitment result in thrombocytopenia and platelet-rich thrombus. In order to monitor coagulation dynamics, thrombin interacts with endothelial-bound TM to exhibit profound anti-coagulant and anti-inflammatory effects. In the presence of APC-EPCR, TM/thrombin interact with coagulation–fibrolysis system to act as negative feedback loop. APC–EPCR interaction also allow switching of PAR-1 signaling to anti-inflammatory pattern and strengthened endothelial integrity via activities mediated by S1P and Ang/Tie axis. Besides, TM/thrombin directly inactivate procoagulant alarmins to further restrict immunocoagulation. During severe infection, dysregulation of Ang/Tie axis were associated with weakened vascular stability, which include inhibition of junctional protein, destabilization of cortical actin, and increased vascular adhesion and permeability. Finally, extensive formation of inflammatory thrombus and activation of coagulation cascades result in microcirculatory dysfunction and organ injury. TM thrombomodulin, PAR-1 protease activated receptor 1, EPCR endothelial protein C receptor, S1P sphingosine-1 phosphate, TFPI tissue factor pathway inhibitor, AT antithrombin, TAFI thrombin-activatable fibrinolysis inhibitor, Rac RAS-related C3 botulinum toxin substrate, RhoA ras homolog family member A, Ang1 angiopoietin 1, Ang2 angiopoietin 2, VEGF vascular endothelial growth factor, VE-PTP vascular endothelial protein tyrosine phosphatase, WPB Weibel–Palade body, MLCK myosin light chain kinase, ROCK Rho-associated kinase, ADAM disintegrin and metalloproteinase domain-containing protein
